MIMS1 activates YME1L1 to restrain OMA1 cleavage of OPA1 during cold-induced cristae remodelling in BAT (Human)
GO-CAM causal activity model. Organism: Homo sapiens.

Activities in causal order:
1. metalloendopeptidase inhibitor activity, enabled by MIMS1 [sequence similarity: GO_REF:0000024]
   input: YME1L1 [GO_REF:0000024]
   occurs in: mitochondrial inner membrane (part of brown adipocyte) [GO_REF:0000024]
   part of: cristae formation (part of adaptive thermogenesis) [GO_REF:0000024]
   directly positively regulates (+) step 2 (YME1L1 metalloendopeptidase activity) [sequence similarity: GO_REF:0000024]
2. metalloendopeptidase activity, enabled by YME1L1 [sequence similarity: GO_REF:0000024]
   input: OMA1 [GO_REF:0000024]
   occurs in: mitochondrial inner membrane [PMID 22262461]
   part of: cristae formation [GO_REF:0000024]
   directly negatively regulates (-) step 3 (OMA1 metalloendopeptidase activity) [sequence similarity: GO_REF:0000024]
3. metalloendopeptidase activity, enabled by OMA1 [direct assay: PMID 20038677]
   input: OPA1 [PMID 20038677]
   occurs in: mitochondrial inner membrane [PMID 32132707]
   part of: cristae formation [PMID 20038677]
   directly negatively regulates (-) step 4 (OPA1 GTPase-dependent fusogenic activity) [direct assay: PMID 20038677]
4. GTPase-dependent fusogenic activity, enabled by OPA1 [direct assay: PMID 37612504]
   occurs in: mitochondrial intermembrane space [PMID 37612504]
   part of: cristae formation [PMID 37612504]

Gene products: MIMS1, OMA1, OPA1, YME1L1